MNXR184941: mitochondrial intermediate peptidase

Reaction: MPP-processed-mitochonrial-proteins (MNXM1101123) + H2O (WATER) = a fully-processed mitochondrial protein (MNXM21204) + an octapeptide (MNXM97911)
Not balanced or not checked.
EC numbers: 3.4.24.59 (mitochondrial intermediate peptidase)

The same reaction in each source database:
- ModelSEED rxn43060: H2O + MPP-processed-mitochonrial-proteins = Octapeptides + Processed-Mitochondrial-Proteins
